A KEGG ortholog group

[Pathways]
- Biosynthesis of siderophore group nonribosomal peptides (map01053)

[Functional classification]
- KEGG Orthology (KO) > Brite Hierarchies > Protein families: metabolism > Polyketide biosynthesis proteins
- Enzymes > 6. Ligases > 6.2  Forming carbon-sulfur bonds > 6.2.1  Acid-thiol ligases > 6.2.1.69  L-cysteine---[L-cysteinyl-carrier protein] ligase
- Polyketide biosynthesis proteins > Nonribosomal peptide synthetase (NRPS) > Nonlinear NRPS > Pyochelin synthetase

Name of this ortholog: L-cysteine---[L-cysteinyl-carrier protein] ligase PchF
KEGG ortholog K12240
Symbol: pchF
EC: 6.2.1.69

[Genes in model organisms]
- Pseudomonas aeruginosa PAO1: pchF

[Cross-references]
- COG: COG1020

[References]
- Quadri LE et al. Assembly of the Pseudomonas aeruginosa nonribosomal peptide siderophore pyochelin: In vitro reconstitution of aryl-4, 2-bisthiazoline synthetase activity from PchD, PchE, and PchF. Biochemistry 38:14941-54 (1999) doi:10.1021/bi991787c
